p-Hydroxypropiophenone
KEGG compound C13342
Also called: Paroxypropione

Properties
  Formula: C9H10O2
  Exact mass: 150.0681
  Mol weight: 150.17

Comment
  Same as: D01870

Cross-references
  CAS: 70-70-2
  PubChem: 586086
  NIKKAJI: J4.879H
